A compound

Properties:
- Formula: C20H31N3O7S
- Exact mass: 457.1883
- Mol weight: 457.54

Reactions:
- this compound + H2O <=> 8-Dehydroxythienamycin + Pantothenate (R13547)
- (2R,3R,5S,6R)-6-(Ethyl)-2-(S-pantetheinyl)-carbapenam-3-carboxylate <=> this compound (R13555)

Pathways:
- Carbapenem biosynthesis (map00332)
- Biosynthesis of secondary metabolites (map01110)

Name of this compound: C23073
KEGG compound C23073
Also called: Carbapenem biosynthesis intermediate 8

Cross-references:
- PubChem: 517706575
